Regulated entity: BCR-Dl
Type: complex
Organism: Homo sapiens
Identifier: SIGNOR-C436
Members: Immunoglobulin delta heavy chain, Immunoglobulin lambda-1 light chain, CD79A, CD79B

Curated causal relations that act on it:
- antigen (small molecule) up-regulates the activity of BCR-Dl (complex) by binding.
  Evidence (PMID 32323266; Homo sapiens, B-lymphocyte): The recognition of antigen by the BCR initiates BCR signaling cascade.
- BLK (Tyrosine-protein kinase Blk) up-regulates the activity of BCR-Dl (complex) by phosphorylation.
  Evidence (PMID 32323266; Homo sapiens, B-lymphocyte): The CD79 molecules contain signaling molecules called immunoreceptor tyrosine-based activation motifs (ITAMs) in their intracellular portion. ITAMs are bound by the SRC kinases such as LYN, FYN and B-lymphoid tyrosine kinase (BLK). The crosslinking of BCR by specific antigens induces phosphorylation of ITAM tyrosines by these SRC kinases.
- FYN (Tyrosine-protein kinase Fyn) up-regulates the activity of BCR-Dl (complex) by phosphorylation.
  Evidence (PMID 32323266; Homo sapiens, B-lymphocyte): The CD79 molecules contain signaling molecules called immunoreceptor tyrosine-based activation motifs (ITAMs) in their intracellular portion. ITAMs are bound by the SRC kinases such as LYN, FYN and B-lymphoid tyrosine kinase (BLK). The crosslinking of BCR by specific antigens induces phosphorylation of ITAM tyrosines by these SRC kinases.
- LYN (Tyrosine-protein kinase Lyn) up-regulates the activity of BCR-Dl (complex) by phosphorylation.
  Evidence (PMID 32323266; Homo sapiens, B-lymphocyte): The CD79 molecules contain signaling molecules called immunoreceptor tyrosine-based activation motifs (ITAMs) in their intracellular portion. ITAMs are bound by the SRC kinases such as LYN, FYN and B-lymphoid tyrosine kinase (BLK). The crosslinking of BCR by specific antigens induces phosphorylation of ITAM tyrosines by these SRC kinases.
- CD79A (B-cell antigen receptor complex-associated protein alpha chain) is a component of BCR-Dl (complex).
  Evidence (PMID 32323266; Homo sapiens, B-lymphocyte): BCR consists of a pair of identical immunoglob- ulin heavy (IgH) and light (IgL) chains. though membrane BCR per se is not able to transduce downstream signaling, it does so by making BCR complex with CD79. The extracellular portion of the BCR is non-covalently coupled to a disulfide-linked heterodimer of the CD79A and CD79B. This association allows expression of BCR on the plasma membrane and BCR internalization after antigen recognition.
- CD79B (B-cell antigen receptor complex-associated protein beta chain) is a component of BCR-Dl (complex).
  Evidence (PMID 32323266; Homo sapiens, B-lymphocyte): BCR consists of a pair of identical immunoglob- ulin heavy (IgH) and light (IgL) chains. though membrane BCR per se is not able to transduce downstream signaling, it does so by making BCR complex with CD79. The extracellular portion of the BCR is non-covalently coupled to a disulfide-linked heterodimer of the CD79A and CD79B. This association allows expression of BCR on the plasma membrane and BCR internalization after antigen recognition.
- Immunoglobulin delta heavy chain (Immunoglobulin delta heavy chain) is a component of BCR-Dl (complex).
  Evidence (PMID 20176268; Homo sapiens, B-lymphocyte): Immunoglobulins (Igs) belong to the eponymous immunoglobulin super-family (IgSF). They consist of two heavy (H) and two light (L) chains, where the L chain can consist of either a κ or a λ chain. There are five main classes of heavy chain C domains. Each class defines the IgM, IgG, IgA, IgD, and IgE isotypes.
- Immunoglobulin lambda-1 light chain (Immunoglobulin lambda-1 light chain) is a component of BCR-Dl (complex).
  Evidence (PMID 20176268; Homo sapiens, B-lymphocyte): Immunoglobulins (Igs) belong to the eponymous immunoglobulin super-family (IgSF). They consist of two heavy (H) and two light (L) chains, where the L chain can consist of either a κ or a λ chain. There are five main classes of heavy chain C domains. Each class defines the IgM, IgG, IgA, IgD, and IgE isotypes.